# Mature B-cells
Organism: Homo sapiens
Source: UniProt tissue, tissue

Members (4):
CXCR5, IRAG2, SWAP70, TNFRSF17